glycogen biosynthesis locus of Lactobacillus acidophilus (PUL0267)
============================================================

Experimentally studied polysaccharide utilization locus (dbCAN-PUL).
Substrate: glycogen
Direction: biosynthesis
Organism: Lactobacillus acidophilus
Genome: CP000033.3, 665968-680930
Loci: LBA0679-LBA0688 
Evidence: RT-qPCR
PMID: 23879596
CAZyme families: CBM48|GH13_9,GH13_39,GT35,GT5
Paper: A functional glycogen biosynthesis pathway in Lactobacillus acidophilus: expression and analysis of the glg operon. 23879596, Mol Microbiol. 2013 Sep;89(6):1187-200. doi: 10.1111/mmi.12338. Epub 2013 Aug 16.

Glycogen metabolism contributes to energy storage and various physiological functions in some prokaryotes, including colonization persistence. A role for glycogen metabolism is proposed on the survival and fitness of Lactobacillus acidophilus, a probiotic microbe, in the human gastrointestinal environment. L. acidophilus NCFM possesses a glycogen metabolism (glg) operon consisting of glgBCDAP-amy-pgm genes. Expression of the glg operon and glycogen accumulation were carbon source- and growth phase-dependent, and were repressed by glucose. The highest intracellular glycogen content was observed in early log-phase cells grown on trehalose, which was followed by a drastic decrease of glycogen content prior to entering stationary phase. In raffinose-grown cells, however, glycogen accumulation gradually declined following early log phase and was maintained at stable levels throughout stationary phase. Raffinose also induced an overall higher temporal glg expression throughout growth compared with trehalose. Isogenic DeltaglgA (glycogen synthase) and DeltaglgB (glycogen-branching enzyme) mutants are glycogen-deficient and exhibited growth defects on raffinose. The latter observation suggests a reciprocal relationship between glycogen synthesis and raffinose metabolism. Deletion of glgB or glgP (glycogen phosphorylase) resulted in defective growth and increased bile sensitivity. The data indicate that glycogen metabolism is involved in growth maintenance, bile tolerance and complex carbohydrate utilization in L. acidophilus.

Genes in order:

LBA0679 (trxB), 14-940 (+): signal transduction protein, Pyr_redox_2
LBA0680 (glgB), 1118-3034 (+): CAZyme, CBM48 + GH13_9
LBA0681 (glgC), 3050-4195 (+): glucose-1-phosphate adenylyltransferase
LBA0682 (glgD), 4185-5327 (+): glucose-1-phosphate adenylyltransferase
LBA0683, 5337-6767 (+): CAZyme, GT5
LBA0685, 6786-9197 (+): CAZyme, GT35
LBA0686, 9197-10966 (+): CAZyme, GH13_39
LBA0687, 11085-12809 (+): phosphoglucomutase
LBA0688 (uvrB), 12912-14963 (+): excinuclease ABC (subunit B)
LBA0689 (uvrA), 14950-14963 (+): excinuclease subunit A